1,4-dihydroxy-2-naphthoate biosynthesis in Salmonella dublin (strain CT_02021853)

Class: Quinol/quinone metabolism

Sub-pathway: 1,4-dihydroxy-2-naphthoate from chorismate
Step 2 of 7: 2-succinyl-5-enolpyruvyl-6-hydroxy-3-cyclohexene-1-carboxylate synthase, gene menD (SeD_A2653), UniProt B5FPE8, EC 2.2.1.9
  isochorismate + 2-oxoglutarate + H(+) = 5-enolpyruvoyl-6-hydroxy-2-succinyl-cyclohex-3-ene-1-carboxylate + CO2 [RHEA:25593]
  Cofactors: Mg(2+), Mn(2+), thiamine diphosphate
  Evidence for the pathway: by sequence model
Step 3 of 7: 2-succinyl-6-hydroxy-2,4-cyclohexadiene-1-carboxylate synthase, gene menH (SeD_A2652), UniProt B5FPE7, EC 4.2.99.20
  5-enolpyruvoyl-6-hydroxy-2-succinyl-cyclohex-3-ene-1-carboxylate = (1R,6R)-6-hydroxy-2-succinyl-cyclohexa-2,4-diene-1-carboxylate + pyruvate [RHEA:25597]
  Function: Catalyzes a proton abstraction reaction that results in 2,5-elimination of pyruvate from 2-succinyl-5-enolpyruvyl-6-hydroxy-3-cyclohexene-1-carboxylate (SEPHCHC) and the formation of 2-succinyl-6-hydroxy-2,4-cyclohexadiene-1-carboxylate (SHCHC).
  Evidence for the pathway: by sequence model
Step 4 of 7: o-succinylbenzoate synthase, gene menC (SeD_A2650), UniProt B5FPE5, EC 4.2.1.113
  (1R,6R)-6-hydroxy-2-succinyl-cyclohexa-2,4-diene-1-carboxylate = 2-succinylbenzoate + H2O [RHEA:10196]
  Cofactors: a divalent metal cation
  Function: Converts 2-succinyl-6-hydroxy-2,4-cyclohexadiene-1-carboxylate (SHCHC) to 2-succinylbenzoate (OSB).
  Evidence for the pathway: by sequence model
